Oxidative phosphorylation in Gomphosus varius (Bird wrasse) (Gomphosus tricolor)

Class: Energy metabolism

Member: Cytochrome c oxidase subunit 1, gene mt-co1, UniProt P29646, EC 7.1.1.9
  4 Fe(II)-[cytochrome c] + O2 + 8 H(+)(in) => 4 Fe(III)-[cytochrome c] + 2 H2O + 4 H(+)(out) [RHEA:11436]
  Cofactors: heme, Cu cation
  Location: Mitochondrion inner membrane; Multi-pass membrane protein
  Evidence for the pathway: by similarity
